HPr-His15-phosphate (cpd16153) in ModelSEED biochemistry

Formed in:
- HPr + phosphate-EI <=> HPr-His15-phosphate + EI (rxn11164)
Consumed in:
- BglP-EIIA + HPr-His15-phosphate <=> BglP-EIIA-phosphate + HPr (rxn11072)
- HPr-His15-phosphate + FruA-EIIA <=> HPr + FruA-EIIA-phosphate (rxn11094)
- HPr-His15-phosphate + Lev-EIIA <=> HPr + Lev-EIIA-phosphate (rxn11120)
- HPr-His15-phosphate + Lic-EIIA <=> HPr + Lic-EIIA-phosphate (rxn11125)
- HPr-His15-phosphate + Man-EIIA <=> HPr + Man-EIIA-phosphate (rxn11141)
- HPr-His15-phosphate + Mani-EIIA <=> HPr + Mani-EIIA-phosphate (rxn11145)
- HPr-His15-phosphate + PtsG-EIIA <=> HPr + PtsG-EIIA-phosphate (rxn11168)
- HPr-His15-phosphate + YpqE-EIIA <=> HPr + YpqE-EIIA-phosphate (rxn11192)